TFPT (TCF3 (E2A) fusion partner (in childhood Leukemia))
Signalling relations curated in SPIKE. Organism: Homo sapiens.

Member of: INO80 (complex)
Upstream: ATR regulates (effect not stated) TFPT by phosphorylation. Stokes et al (Comb Lab) [Stokes 2007, PMID 18077418]
Interacts with: NOL3 (IP) [PMID 16189514]; ELL (IP) [PMID 17395368]; TPM3 (IP) [PMID 16189514]; EAF2 (Y2H) [PMID 17395368]